A biochemical reaction

Equation
Bacterioruberin <=> Bisanhydrobacterioruberin + 2 H2O

Compounds
- H2O (C00001, H2O)
- Bisanhydrobacterioruberin (C22347, C50H72O2)
- Bacterioruberin (C22349, C50H76O4)

The reaction described above: bacterioruberin hydro-lyase (bisanhydrobacterioruberin-forming)
KEGG reaction R12710

Enzymes
- bisanhydrobacterioruberin hydratase (EC 4.2.1.161)

Comment
- two-step reaction (see R12711+R12712)
